Pathway figure: The DNA methylation landscape in cancer
Paper: The DNA methylation landscape in cancer. Ksenia Skvortsova, et al. Essays Biochem. 2019 Dec;63(6):797-811. PMC6923322, F2

Caption: (A) 5mC formation is implemented by DNMT proteins, and can be sequentially oxidised by TET proteins to 5-hydroxymethylcytosine (5hmC), 5-formylcytosine (5fC) and 5-carboxymethylcytosine (5caC). 5caC can be excised by Thymine DNA glycosylase (TDG) and replaced with an unmodified cytosine through base excision repair (BER). BER-mediated DNA demethylation pathway is referred to as active demethylation. Alternatively, the oxidation of 5mC to 5hmC can compromise DNMT1-mediated maintenance during replication, resulting in passive demethylation of 5mC DNA methylation. (B) Distribution of 5hmC across genomic elements, showing enhancers, promoters and gene bodies. In normal tissue, levels of 5mC are shown in orange and 5hmC is shown in light blue. In cancer, the levels of 5hmC, shown in dark blue, are reduced. White circle, unmethylated CpG; black circle, methylated CpG.
